Caption: Hepatic S-adenosylmethionine (SAMe) metabolism. SAMe biosynthesis, catalyzed by methionine adenosyltransferase (MAT), is the first step in methionine catabolism. SAMe is the link to three key metabolic pathways – polyamine synthesis, transmethylation and transsulfuration. In polyamine synthesis, SAMe is decarboxylated and the remaining propylamino moiety attached to its sulfonium ion is donated to putrescine and spermidine. Methylthioadenosine (MTA) is a by-product in this pathway. In transmethylation, SAMe donates its methyl group to a large variety of acceptor molecules in reactions catalyzed by methyltransferases (MT). SAMe is converted to S-adenosylhomocysteine (SAH) during transmethylation and SAH is a potent inhibitor of all transmethylation reactions. SAH is hydrolyzed to form homocysteine (Hcy) and adenosine through a reversible reaction catalyzed by SAH hydrolase, whose thermodynamics favors biosynthesis rather than hydrolysis. In vivo, this reaction proceeds as hydrolysis because the products Hcy and adenosine are promptly removed. Hcy can be remethylated to form methionine via methionine synthase (MS), which requires folate and vitamin B12 and betaine homocysteine methyltransferase, which requires betaine. Remethylation of homocysteine via MS requires 5-methyltetrahydrofolate (5-MTHF), which is derived from 5,10-methylenetetrahydrofolate (5,10-MTHF) in a reaction catalyzed by methylenetetrahydrofolate reductase (MTHFR). 5-MTHF is then converted to tetrahydrofolate (THF) as it donates its methyl group and THF is converted to 5,10-MTHF, which is important for thymidylate and purine synthesis. Hcy can also become converted to cysteine, the rate-limiting precursor for glutathione (GSH), via the trans-sulfuration pathway via a two-step enzymatic process catalyzed by cystathionine β-synthase (CBS) and cystathionase, both requiring vitamin B6.
Paper: S-Adenosylmethionine in cell growth, apoptosis and liver cancer. Shelly C Lu, et al. J Gastroenterol Hepatol. ;23(Suppl 1):S73-S77. PMC2408691, F1
Pathway figure: Hepatic S-adenosylmethionine (SAMe) metabolism
